Fatty acid biosynthesis in Xanthomonas euvesicatoria pv. vesicatoria (strain 85-10) (Xanthomonas campestris pv. vesicatoria)

Class: Lipid metabolism

Member: Acyl carrier protein, gene acpP (XCV1147), UniProt Q3BWI5
  Location: Cytoplasm
  Function: Carrier of the growing fatty acid chain in fatty acid biosynthesis.
  Evidence for the pathway: by sequence model
Member: 3-hydroxydecanoyl-[acyl-carrier-protein] dehydratase, gene fabA (XCV3741), UniProt Q3BP41, EC 4.2.1.59, 5.3.3.14
  a (3R)-hydroxyacyl-[ACP] = a (2E)-enoyl-[ACP] + H2O [RHEA:13097]
  (3R)-hydroxydecanoyl-[ACP] = (2E)-decenoyl-[ACP] + H2O [RHEA:41860]
  (2E)-decenoyl-[ACP] = (3Z)-decenoyl-[ACP] [RHEA:23568]
  Location: Cytoplasm
  Evidence for the pathway: by sequence model
Member: Beta-ketoacyl-[acyl-carrier-protein] synthase III, gene fabH (XCV1143), UniProt Q3BWI9, EC 2.3.1.180
  malonyl-[ACP] + acetyl-CoA + H(+) = 3-oxobutanoyl-[ACP] + CO2 + CoA [RHEA:12080]
  Location: Cytoplasm
  Function: Catalyzes the condensation reaction of fatty acid synthesis by the addition to an acyl acceptor of two carbons from malonyl-ACP. Catalyzes the first condensation reaction which initiates fatty acid synthesis and may therefore play a role in governing the total rate of fatty acid production. Possesses both acetoacetyl-ACP synthase and acetyl transacylase activities. Its substrate specificity determines the biosynthesis of branched-chain and/or straight-chain of fatty acids.
  Evidence for the pathway: by sequence model
Member: Enoyl-[acyl-carrier-protein] reductase [NADH], gene fabV (XCV0120), UniProt Q3BZG2, EC 1.3.1.9
  a 2,3-saturated acyl-[ACP] + NAD(+) = a (2E)-enoyl-[ACP] + NADH + H(+) [RHEA:10240]
  Function: Involved in the final reduction of the elongation cycle of fatty acid synthesis (FAS II). Catalyzes the reduction of a carbon-carbon double bond in an enoyl moiety that is covalently linked to an acyl carrier protein (ACP).
  Evidence for the pathway: by sequence model
